# Anandamide
Organism: Homo sapiens

Receptors in cell-cell communication lists:
- CACNA1G (Voltage-dependent T-type calcium channel subunit alpha-1G): listed by MEBOCOST, MetaLinksDB; metabolite channel; metabolite activation; metabolite inhibition
- CACNA1H (Voltage-dependent T-type calcium channel subunit alpha-1H): listed by MEBOCOST, MetaLinksDB; metabolite channel; metabolite activation; metabolite inhibition
- CNR1 (Cannabinoid receptor 1): listed by MEBOCOST, MetaLinksDB; metabolite receptor; metabolite activation; metabolite binding; score 999; metabolite inhibition; PMID 17935697, 26900150
- CNR2 (Cannabinoid receptor 2): listed by MEBOCOST, MetaLinksDB; metabolite receptor; metabolite activation; metabolite binding; score 991; PMID 26900150, 20133390
- GPR55 (G protein-coupled receptor 55): listed by MEBOCOST, MetaLinksDB; metabolite receptor; metabolite activation; score 984
- TRPV1 (Transient receptor potential cation channel subfamily V member 1): listed by MEBOCOST, MetaLinksDB; metabolite receptor; channel; metabolite activation; score 990; score 995; PMID 17935697, 29504066, 22568077, 17704831, 23573230, 17591864, 30243113, 22394688, 19647120, 14517174, 16107881
- ACKR3 (Atypical chemokine receptor 3): listed by MetaLinksDB; metabolite binding; score 211
- ADORA1 (Adenosine receptor A1): listed by MetaLinksDB; metabolite binding; score 326
- ADORA2A (Adenosine receptor A2a): listed by MetaLinksDB; metabolite binding; score 324
- ADORA2B (Adenosine receptor A2b): listed by MetaLinksDB; metabolite binding; score 303
- ADRA1A (Alpha-1A adrenergic receptor): listed by MetaLinksDB; metabolite binding; score 211
- ADRA1B (Alpha-1B adrenergic receptor): listed by MetaLinksDB; metabolite binding; score 211
- ADRA1D (Alpha-1D adrenergic receptor): listed by MetaLinksDB; metabolite binding; score 211
- ADRA2A (Alpha-2A adrenergic receptor): listed by MetaLinksDB; metabolite binding; score 211
- ADRA2C (Alpha-2C adrenergic receptor): listed by MetaLinksDB; metabolite binding; score 211
- ADRB1 (Beta-1 adrenergic receptor): listed by MetaLinksDB; metabolite binding; score 211
- ADRB2 (Beta-2 adrenergic receptor): listed by MetaLinksDB; metabolite binding; score 321
- ADRB3 (Beta-3 adrenergic receptor): listed by MetaLinksDB; metabolite binding; score 211
- AGTR1 (Type-1 angiotensin II receptor): listed by MetaLinksDB; metabolite binding; score 274
- AGTR2 (Type-2 angiotensin II receptor): listed by MetaLinksDB; metabolite binding; score 211
- APLNR (Apelin receptor): listed by MetaLinksDB; metabolite binding; score 211
- AVPR1A (Vasopressin V1a receptor): listed by MetaLinksDB; metabolite binding; score 211
- AVPR1B (Vasopressin V1b receptor): listed by MetaLinksDB; metabolite binding; score 211
- AVPR2 (Vasopressin V2 receptor): listed by MetaLinksDB; metabolite binding; score 211
- BDKRB1 (B1 bradykinin receptor): listed by MetaLinksDB; metabolite binding; score 756; metabolite inhibition
- BRS3 (Bombesin receptor subtype-3): listed by MetaLinksDB; metabolite binding; score 317
- CACNA1I (Voltage-dependent T-type calcium channel subunit alpha-1I): listed by MetaLinksDB; metabolite inhibition
- CCKAR (Cholecystokinin receptor type A): listed by MetaLinksDB; metabolite binding; score 211
- CCKBR (Gastrin/cholecystokinin type B receptor): listed by MetaLinksDB; metabolite binding; score 211
- CCR1 (C-C chemokine receptor type 1): listed by MetaLinksDB; metabolite binding; score 211
- CCR3 (C-C chemokine receptor type 3): listed by MetaLinksDB; metabolite binding; score 211
- CCR4 (C-C chemokine receptor type 4): listed by MetaLinksDB; metabolite binding; score 211
- CCR5 (C-C chemokine receptor type 5): listed by MetaLinksDB; metabolite binding; score 211
- CCR9 (C-C chemokine receptor type 9): listed by MetaLinksDB; metabolite binding; score 211
- CXCR4 (C-X-C chemokine receptor type 4): listed by MetaLinksDB; metabolite binding; score 211
- CXCR6 (C-X-C chemokine receptor type 6): listed by MetaLinksDB; metabolite binding; score 211
- DRD2 (Dopamine receptor D2): listed by MetaLinksDB; metabolite binding; score 298
- DRD3 (Dopamine receptor D3): listed by MetaLinksDB; metabolite binding; score 211
- DRD4 (Dopamine receptor D4): listed by MetaLinksDB; metabolite binding; score 292
- DRD5 (Dopamine receptor D5): listed by MetaLinksDB; metabolite binding; score 211
- EDNRA (Endothelin-1 receptor): listed by MetaLinksDB; metabolite binding; score 279
- EDNRB (Endothelin receptor type B): listed by MetaLinksDB; metabolite binding; score 281
- FFAR4 (Free fatty acid receptor 4): listed by MetaLinksDB; metabolite binding; score 211
- GALR1 (Galanin receptor type 1): listed by MetaLinksDB; metabolite binding; score 211
- GALR2 (Galanin receptor type 2): listed by MetaLinksDB; metabolite binding; score 211
- GALR3 (Galanin receptor type 3): listed by MetaLinksDB; metabolite binding; score 211
- GHSR (Growth hormone secretagogue receptor type 1): listed by MetaLinksDB; metabolite binding; score 269
- GLRA1 (Glycine receptor subunit alpha-1): listed by MetaLinksDB; metabolite inhibition
- GNRHR (Gonadotropin-releasing hormone receptor): listed by MetaLinksDB; metabolite binding; score 299
- GPR119 (Glucose-dependent insulinotropic receptor): listed by MetaLinksDB; metabolite binding; score 472
- GPR12 (G protein-coupled receptor 12): listed by MetaLinksDB; metabolite binding; score 211
- GPR135 (G protein-coupled receptor 135): listed by MetaLinksDB; metabolite binding; score 211
- GPR139 (Probable G protein-coupled receptor 139): listed by MetaLinksDB; metabolite binding; score 211
- GPR142 (G protein-coupled receptor 142): listed by MetaLinksDB; metabolite binding; score 211
- GPR148 (Probable G protein-coupled receptor 148): listed by MetaLinksDB; metabolite binding; score 211
- GPR150 (Probable G protein-coupled receptor 150): listed by MetaLinksDB; metabolite binding; score 211
- GPR151 (G protein-coupled receptor 151): listed by MetaLinksDB; metabolite binding; score 211
- GPR173 (Probable G protein-coupled receptor 173): listed by MetaLinksDB; metabolite binding; score 211
- GPR176 (G protein-coupled receptor 176): listed by MetaLinksDB; metabolite binding; score 211
- GPR18 (N-arachidonyl glycine receptor): listed by MetaLinksDB; metabolite activation
- GPR19 (Probable G protein-coupled receptor 19): listed by MetaLinksDB; metabolite binding; score 211
- GPR22 (G protein-coupled receptor 22): listed by MetaLinksDB; metabolite binding; score 211
- GPR26 (G protein-coupled receptor 26): listed by MetaLinksDB; metabolite binding; score 211
- GPR27 (Probable G protein-coupled receptor 27): listed by MetaLinksDB; metabolite binding; score 211
- GPR3 (G protein-coupled receptor 3): listed by MetaLinksDB; metabolite binding; score 211
- GPR37 (Prosaposin receptor GPR37): listed by MetaLinksDB; metabolite binding; score 211
- GPR37L1 (G protein-coupled receptor 37-like 1): listed by MetaLinksDB; metabolite binding; score 211
- GPR39 (G protein-coupled receptor 39): listed by MetaLinksDB; metabolite binding; score 211
- GPR45 (Probable G protein-coupled receptor 45): listed by MetaLinksDB; metabolite binding; score 211
- GPR52 (G protein-coupled receptor 52): listed by MetaLinksDB; metabolite binding; score 211
- GPR6 (G protein-coupled receptor 6): listed by MetaLinksDB; metabolite binding; score 211
- GPR61 (G protein-coupled receptor 61): listed by MetaLinksDB; metabolite binding; score 211
- GPR62 (G protein-coupled receptor 62): listed by MetaLinksDB; metabolite binding; score 211
- GPR63 (Probable G protein-coupled receptor 63): listed by MetaLinksDB; metabolite binding; score 211
- GPR65 (G protein-coupled receptor 65): listed by MetaLinksDB; metabolite binding; score 211
- GPR78 (G protein-coupled receptor 78): listed by MetaLinksDB; metabolite binding; score 211
- GPR83 (G protein-coupled receptor 83): listed by MetaLinksDB; metabolite binding; score 211
- GPR84 (G protein-coupled receptor 84): listed by MetaLinksDB; metabolite binding; score 211
- GPR85 (Probable G protein-coupled receptor 85): listed by MetaLinksDB; metabolite binding; score 211
- GPR88 (G protein-coupled receptor 88): listed by MetaLinksDB; metabolite binding; score 211
- GRPR (Gastrin-releasing peptide receptor): listed by MetaLinksDB; metabolite binding; score 317
- HCRTR1 (Orexin/Hypocretin receptor type 1): listed by MetaLinksDB; metabolite binding; score 211
- HCRTR2 (Orexin receptor type 2): listed by MetaLinksDB; metabolite binding; score 211
- HRH2 (Histamine H2 receptor): listed by MetaLinksDB; metabolite binding; score 211
- HRH3 (Histamine H3 receptor): listed by MetaLinksDB; metabolite binding; score 211
- HRH4 (Histamine H4 receptor): listed by MetaLinksDB; metabolite binding; score 211
- HTR1A (5-hydroxytryptamine receptor 1A): listed by MetaLinksDB; metabolite binding; score 294
- HTR1B (5-hydroxytryptamine receptor 1B): listed by MetaLinksDB; metabolite binding; score 279
- HTR1E (5-hydroxytryptamine receptor 1E): listed by MetaLinksDB; metabolite binding; score 211
- HTR1F (5-hydroxytryptamine receptor 1F): listed by MetaLinksDB; metabolite binding; score 211
- HTR2B (5-hydroxytryptamine receptor 2B): listed by MetaLinksDB; metabolite binding; score 211
- HTR2C (5-hydroxytryptamine receptor 2C): listed by MetaLinksDB; metabolite binding; score 300
- HTR4 (5-hydroxytryptamine receptor 4): listed by MetaLinksDB; metabolite binding; score 211
- HTR5A (5-hydroxytryptamine receptor 5A): listed by MetaLinksDB; metabolite binding; score 211
- HTR6 (5-hydroxytryptamine receptor 6): listed by MetaLinksDB; metabolite binding; score 211
- HTR7 (5-hydroxytryptamine receptor 7): listed by MetaLinksDB; metabolite binding; score 211
- KCNA2 (Potassium voltage-gated channel subfamily A member 2): listed by MetaLinksDB; metabolite inhibition
- KCNK3 (Potassium channel subfamily K member 3): listed by MetaLinksDB; metabolite inhibition
- KCNK9 (Potassium channel subfamily K member 9): listed by MetaLinksDB; metabolite inhibition
- KISS1R (KiSS-1 receptor): listed by MetaLinksDB; metabolite binding; score 289
- LPAR1 (Lysophosphatidic acid receptor 1): listed by MetaLinksDB; metabolite binding; score 211
- LPAR2 (Lysophosphatidic acid receptor 2): listed by MetaLinksDB; metabolite binding; score 211
- LPAR3 (Lysophosphatidic acid receptor 3): listed by MetaLinksDB; metabolite binding; score 211
- LTB4R (Leukotriene B4 receptor 1): listed by MetaLinksDB; metabolite binding; score 275
- LTB4R2 (Leukotriene B4 receptor 2): listed by MetaLinksDB; metabolite binding; score 211
- MC1R (Melanocyte-stimulating hormone receptor): listed by MetaLinksDB; metabolite binding; score 211
- MC2R (Adrenocorticotropic hormone receptor): listed by MetaLinksDB; metabolite binding; score 211
- MC3R (Melanocortin receptor 3): listed by MetaLinksDB; metabolite binding; score 211
- MC4R (Melanocortin receptor 4): listed by MetaLinksDB; metabolite binding; score 273
- MC5R (Melanocortin receptor 5): listed by MetaLinksDB; metabolite binding; score 211
- MCHR1 (Melanin-concentrating hormone receptor 1): listed by MetaLinksDB; metabolite binding; score 211
- MCHR2 (Melanin-concentrating hormone receptor 2): listed by MetaLinksDB; metabolite binding; score 211
- MLNR (Motilin receptor): listed by MetaLinksDB; metabolite binding; score 211
- NMBR (Neuromedin-B receptor): listed by MetaLinksDB; metabolite binding; score 305
- NMUR1 (Neuromedin-U receptor 1): listed by MetaLinksDB; metabolite binding; score 211
- NMUR2 (Neuromedin-U receptor 2): listed by MetaLinksDB; metabolite binding; score 211
- NPBWR2 (Neuropeptides B/W receptor type 2): listed by MetaLinksDB; metabolite binding; score 211
- NPFFR1 (Neuropeptide FF receptor 1): listed by MetaLinksDB; metabolite binding; score 211
- NPFFR2 (Neuropeptide FF receptor 2): listed by MetaLinksDB; metabolite binding; score 211
- NPSR1 (Neuropeptide S receptor): listed by MetaLinksDB; metabolite binding; score 211
- NPY1R (Neuropeptide Y receptor type 1): listed by MetaLinksDB; metabolite binding; score 211
- NPY2R (Neuropeptide Y receptor type 2): listed by MetaLinksDB; metabolite binding; score 211
- NPY4R (Neuropeptide Y receptor type 4): listed by MetaLinksDB; metabolite binding; score 211
- NPY5R (Neuropeptide Y receptor type 5): listed by MetaLinksDB; metabolite binding; score 211
- NTSR1 (Neurotensin receptor type 1): listed by MetaLinksDB; metabolite binding; score 211
- NTSR2 (Neurotensin receptor type 2): listed by MetaLinksDB; metabolite binding; score 211
- OPN1LW (Long-wave-sensitive opsin 1): listed by MetaLinksDB; metabolite binding; score 211
- OPN1SW (Short-wave-sensitive opsin 1): listed by MetaLinksDB; metabolite binding; score 350
- OPN3 (Opsin-3): listed by MetaLinksDB; metabolite binding; score 211
- OPN4 (Melanopsin): listed by MetaLinksDB; metabolite binding; score 211
- OPN5 (Opsin-5): listed by MetaLinksDB; metabolite binding; score 211
- OPRD1 (Delta-type opioid receptor): listed by MetaLinksDB; metabolite binding; score 211
- OPRK1 (Kappa-type opioid receptor): listed by MetaLinksDB; metabolite binding; score 347
- OPRL1 (Nociceptin receptor): listed by MetaLinksDB; metabolite binding; score 211
- OPRM1 (Mu-type opioid receptor): listed by MetaLinksDB; metabolite binding; score 449
- OXTR (Oxytocin receptor): listed by MetaLinksDB; metabolite binding; score 211
- PRLHR (Prolactin-releasing peptide receptor): listed by MetaLinksDB; metabolite binding; score 211
- PROKR1 (Prokineticin receptor 1): listed by MetaLinksDB; metabolite binding; score 211
- PROKR2 (Prokineticin receptor 2): listed by MetaLinksDB; metabolite binding; score 211
- PTGDR (Prostaglandin D2 receptor): listed by MetaLinksDB; metabolite binding; score 211
- PTGER1 (Prostaglandin E2 receptor EP1 subtype): listed by MetaLinksDB; metabolite binding; score 211
- PTGER2 (Prostaglandin E2 receptor EP2 subtype): listed by MetaLinksDB; metabolite binding; score 211
- PTGER3 (Prostaglandin E2 receptor EP3 subtype): listed by MetaLinksDB; metabolite binding; score 211
- PTGER4 (Prostaglandin E2 receptor EP4 subtype): listed by MetaLinksDB; metabolite binding; score 211
- PTGFR (Prostaglandin F2-alpha receptor): listed by MetaLinksDB; metabolite binding; score 284
- PTGIR (Prostacyclin receptor): listed by MetaLinksDB; metabolite binding; score 211
- QRFPR (Pyroglutamylated RF-amide peptide receptor): listed by MetaLinksDB; metabolite binding; score 270
- RHO (Rhodopsin): listed by MetaLinksDB; metabolite binding; score 307
- RXFP3 (Relaxin-3 receptor 1): listed by MetaLinksDB; metabolite binding; score 211
- RXFP4 (Relaxin-3 receptor 2): listed by MetaLinksDB; metabolite binding; score 211
- SSTR1 (Somatostatin receptor type 1): listed by MetaLinksDB; metabolite binding; score 211
- SSTR2 (Somatostatin receptor type 2): listed by MetaLinksDB; metabolite binding; score 211
- SSTR4 (Somatostatin receptor type 4): listed by MetaLinksDB; metabolite binding; score 211
- SSTR5 (Somatostatin receptor type 5): listed by MetaLinksDB; metabolite binding; score 211
- TAAR1 (Trace amine-associated receptor 1): listed by MetaLinksDB; metabolite binding; score 211
- TAAR2 (Trace amine-associated receptor 2): listed by MetaLinksDB; metabolite binding; score 211
- TAAR5 (Trace amine-associated receptor 5): listed by MetaLinksDB; metabolite binding; score 211
- TAAR6 (Trace amine-associated receptor 6): listed by MetaLinksDB; metabolite binding; score 211
- TAAR8 (Trace amine-associated receptor 8): listed by MetaLinksDB; metabolite binding; score 211
- TBXA2R (Thromboxane A2 receptor): listed by MetaLinksDB; metabolite binding; score 211
- TRHR (Thyrotropin-releasing hormone receptor): listed by MetaLinksDB; metabolite binding; score 211
- TRPM8 (Transient receptor potential cation channel subfamily M member 8): listed by MetaLinksDB; metabolite inhibition
- TRPV2 (Transient receptor potential cation channel subfamily V member 2): listed by MetaLinksDB; metabolite activation; score 533
- TRPV4 (Transient receptor potential cation channel subfamily V member 4): listed by MetaLinksDB; metabolite activation; score 926
- UTS2R (Urotensin-2 receptor): listed by MetaLinksDB; metabolite binding; score 211